Pathway figure: Directly and indirectly anti-cancer pathways of APN
Paper: Adiponectin and Thyroid Cancer: Insight into the Association between Adiponectin and Obesity. Yuanyuan Zhou, et al. Aging Dis. 2021 Apr;12(2):597-613. PMC7990371, Figure 3
Possible Homo sapiens genes, matched automatically to the figure's text: USP2, WIF1, STAT3, GSK3A, TSC2, CTNNB1, MTOR, CCND1

Caption: The directly and indirectly anti-cancer pathways of APN. Binding to AdipoR1/2, APN could initiate a series of directly anti-cancer pathways, including inhibition of PI3K/AKT, ERK1/2, Wnt/GSK3β/β-catenin, STAT3, USP2, and Bcl-2 signals; as well as activation of AMPK by LKB1, then up-regulates TSC2, p53/p21/p27 and promotes cell autophagy. Moreover, the tumorigenicity of the IGF axis has been confirmed to be partially through ERK and PI3K/AKT pathways, which are belonging to the downstream signaling of the APN. Since APN can increase insulin sensitivity, it is reasonable to believe that the complexity of the APN-related signaling network has been added by the possible indirect association between APN, insulin resistance, and the abnormal IGF system. The blue solid arrows and red solid arrows indicate inhibitory and stimulatory effects in the direct pathway, respectively. In turn, the blue dotted lines and red dotted lines indicate the inhibitory and stimulatory effects in the indirect pathway, respectively. Abbreviations: APN adiponectin, PI3K/AKT phosphatidylinositol 3-kinase/protein kinase B, ERK1/2 extracellular signal-regulated kinases 1 and 2 Wnt wingless-type protein, GSK3β glycogen synthase kinase 3β, STAT3 signal transducer and activator of transcription 3, USP2 ubiquitin-specific protease 2, AMPK 5’ adenosine monophosphate-activated protein kinase, LKB1 liver kinase B1, TSC2 tuberous sclerosis complex 2, IGF insulin-like growth factor.
